A KEGG ortholog group

[Functional classification]
- KEGG Orthology (KO) > Not Included in Pathway or Brite > Poorly characterized > Function unknown

The ortholog described above: uncharacterized protein
KEGG ortholog K08999

[Genes in model organisms]
- Arabidopsis thaliana (thale cress): AT5G66050
- Mycobacterium tuberculosis H37Rv: Rv1829
- Synechocystis sp. PCC 6803: sll1142

[Cross-references]
- COG: COG1259
